Reaction: CO2 (MNXM13) + 2 NADP(+) (MNXM5) + Dodecanoyl-[acyl-carrier protein] (MNXM726234) + acyl carrier protein + H2O (WATER) = carboxyacetyl-[acyl-carrier protein] (MNXM731937) + 2 NADPH (MNXM738702) + Decanoyl-ACP (n-C10:0ACP) (MNXM90236)
Not balanced or not checked.
Compounds:
- CO2 (MNXM13; chebi:16526), CO2, charge 0, SMILES O=C=O
- NADP(+) (MNXM5; chebi:58349), C21H25N7O17P3, charge -3, SMILES NC(=O)C1=CC=C[N+]([C@@H]2O[C@H](COP(=O)([O-])OP(=O)([O-])OC[C@H]3O[C@@H](N4C=NC5=C4N=CN=C5N)[C@H](OP(=O)([O-])[O-])[C@@H]3O)[C@@H](O)[C@H]2O)=C1
- Dodecanoyl-[acyl-carrier protein] (MNXM726234; keggC:C05223), C12H23OS*, charge 0, SMILES [*]SC(=O)CCCCCCCCCCC
- acyl carrier protein (named as in the source reaction)
- H2O (WATER; mnx:WATER), H2O, charge 0, SMILES [H]O[H]
- carboxyacetyl-[acyl-carrier protein] (MNXM731937; chebi:17330), C3H3O3S*, charge 0, SMILES [*]SC(=O)CC(=O)O
- NADPH (MNXM738702; chebi:57783), C21H26N7O17P3, charge -4, SMILES NC(=O)C1=CN([C@@H]2O[C@H](COP(=O)([O-])OP(=O)([O-])OC[C@H]3O[C@@H](N4C=NC5=C4N=CN=C5N)[C@H](OP(=O)([O-])[O-])[C@@H]3O)[C@@H](O)[C@H]2O)C=CC1
- Decanoyl-ACP (n-C10:0ACP) (MNXM90236; biggM:dcaACP)

The same reaction in each source database:
- BiGG: Acyl carrier protein + CO2 CO2 + Dodecanoyl-ACP (n-C12:0ACP) + H2O H2O + 2 Nicotinamide adenine dinucleotide phosphate = Decanoyl-ACP (n-C10:0ACP) + 3 H+ + Malonyl-[acyl-carrier protein] + 2 Nicotinamide adenine dinucleotide phosphate - reduced

Names: Fatty acyl ACP synthase n C120ACP mitochondrial; Fatty acid biosynthesis (n-C12:0)

Source identifiers: BiGG FAS120ACPm, BiGG FASC120ACP
MetaNetX MNXR99388
